L-lysine degradation via saccharopine pathway: steps and enzymes across species

Class: Amino-acid degradation. Curated in 44 organisms.

Sub-pathway: glutaryl-CoA from L-lysine
Step 1 of 6:
- Alpha-aminoadipic semialdehyde synthase, mitochondrial (EC 1.5.1.8, 1.5.1.9), 4 proteins: L-saccharopine + NADP(+) + H2O = L-lysine + 2-oxoglutarate + NADPH + H(+); L-saccharopine + NAD(+) + H2O = (S)-2-amino-6-oxohexanoate + L-glutamate + NADH + H(+)
- Alpha-aminoadipic semialdehyde synthase (EC 1.5.1.8, 1.5.1.9), 1 protein: L-saccharopine + NADP(+) + H2O = L-lysine + 2-oxoglutarate + NADPH + H(+); L-saccharopine + NAD(+) + H2O = (S)-2-amino-6-oxohexanoate + L-glutamate + NADH + H(+)
Step 2 of 6:
- Alpha-aminoadipic semialdehyde synthase, mitochondrial (EC 1.5.1.8, 1.5.1.9), 4 proteins: L-saccharopine + NADP(+) + H2O = L-lysine + 2-oxoglutarate + NADPH + H(+); L-saccharopine + NAD(+) + H2O = (S)-2-amino-6-oxohexanoate + L-glutamate + NADH + H(+)
- Alpha-aminoadipic semialdehyde synthase (EC 1.5.1.8, 1.5.1.9), 1 protein: L-saccharopine + NADP(+) + H2O = L-lysine + 2-oxoglutarate + NADPH + H(+); L-saccharopine + NAD(+) + H2O = (S)-2-amino-6-oxohexanoate + L-glutamate + NADH + H(+)
Step 4 of 6:
- Kynurenine/alpha-aminoadipate aminotransferase, mitochondrial (EC 2.6.1.39, 2.6.1.4, 2.6.1.63, 2.6.1.7, 2.6.1.73), 4 proteins: L-kynurenine + 2-oxoglutarate = kynurenate + L-glutamate + H2O; L-2-aminoadipate + 2-oxoglutarate = 2-oxoadipate + L-glutamate; glycine + 2-oxoglutarate = glyoxylate + L-glutamate; L-kynurenine + glyoxylate = kynurenate + glycine + H2O; 3-hydroxy-L-kynurenine + glyoxylate = xanthurenate + glycine + H2O; 2-oxohexanoate + L-kynurenine = L-2-aminohexanoate + kynurenate + H2O; 3-phenylpyruvate + L-kynurenine = kynurenate + L-phenylalanine + H2O; 4-methylsulfanyl-2-oxobutanoate + L-kynurenine = kynurenate + L-methionine + H2O; 2-oxo-3-sulfanylpropanoate + L-kynurenine = kynurenate + L-cysteine + H2O; indole-3-pyruvate + L-kynurenine = kynurenate + L-tryptophan + H2O; 2-oxopentanoate + L-kynurenine = L-2-aminopentanoate + kynurenate + H2O; 4-methyl-2-oxopentanoate + L-kynurenine = kynurenate + L-leucine + H2O; glyoxylate + L-methionine = 4-methylsulfanyl-2-oxobutanoate + glycine; L-2-aminoadipate + glyoxylate = 2-oxoadipate + glycine; L-tyrosine + glyoxylate = 3-(4-hydroxyphenyl)pyruvate + glycine; glyoxylate + L-phenylalanine = 3-phenylpyruvate + glycine; L-tryptophan + glyoxylate = indole-3-pyruvate + glycine; L-leucine + glyoxylate = 4-methyl-2-oxopentanoate + glycine; 2-oxobutanoate + L-kynurenine = (2S)-2-aminobutanoate + kynurenate + H2O; 2-oxoadipate + L-kynurenine = L-2-aminoadipate + kynurenate + H2O
Step 6 of 6:
- Dihydrolipoyllysine-residue succinyltransferase component of 2-oxoglutarate dehydrogenase complex (EC 2.3.1.61), 32 proteins: N(6)-[(R)-dihydrolipoyl]-L-lysyl-[protein] + succinyl-CoA = N(6)-[(R)-S(8)-succinyldihydrolipoyl]-L-lysyl-[protein] + CoA
- Dihydrolipoyllysine-residue succinyltransferase component of 2-oxoglutarate dehydrogenase complex, mitochondrial (EC 2.3.1.61), 9 proteins: N(6)-[(R)-dihydrolipoyl]-L-lysyl-[protein] + succinyl-CoA = N(6)-[(R)-S(8)-succinyldihydrolipoyl]-L-lysyl-[protein] + CoA
- Dihydrolipoyllysine-residue succinyltransferase component of 2-oxoglutarate dehydrogenase complex 2, mitochondrial (EC 2.3.1.61), 1 protein: N(6)-[(R)-dihydrolipoyl]-L-lysyl-[protein] + succinyl-CoA = N(6)-[(R)-S(8)-succinyldihydrolipoyl]-L-lysyl-[protein] + CoA
- Dihydrolipoyllysine-residue succinyltransferase component of 2-oxoglutarate dehydrogenase complex 1, mitochondrial (EC 2.3.1.61), 1 protein: N(6)-[(R)-dihydrolipoyl]-L-lysyl-[protein] + succinyl-CoA = N(6)-[(R)-S(8)-succinyldihydrolipoyl]-L-lysyl-[protein] + CoA
- Probable dihydrolipoyllysine-residue succinyltransferase component of 2-oxoglutarate dehydrogenase complex, mitochondrial (EC 2.3.1.61), 1 protein: N(6)-[(R)-dihydrolipoyl]-L-lysyl-[protein] + succinyl-CoA = N(6)-[(R)-S(8)-succinyldihydrolipoyl]-L-lysyl-[protein] + CoA
- Dihydrolipoamide-residue succinyltransferase component of 2-oxoglutarate dehydrogenase complex (EC 2.3.1.61), 1 protein: N(6)-[(R)-dihydrolipoyl]-L-lysyl-[protein] + succinyl-CoA = N(6)-[(R)-S(8)-succinyldihydrolipoyl]-L-lysyl-[protein] + CoA
